MAEL
Organism: Homo sapiens
Identifier: Q96JY0
Protein name: Protein maelstrom homolog

Regulation collected from pathway and interaction resources:
1. AR (Androgen receptor) regulates transcription of MAEL [HTRIdb; PMID 20610535]

Intercellular roles and location: intracellular